Transport, extracellular in Homo sapiens (part 3 of 20)
Subsystem of Recon3D flux-consistent model, a genome-scale metabolic model of Homo sapiens, version 3.01. It holds 2652 reactions and 291 genes.

- Bicarbonate [extracellular space] + 5Beta-Cholestane-3Alpha,7Alpha,12Alpha,24S,25-Pentol [cytosol] ⇌ Bicarbonate [cytosol] + 5Beta-Cholestane-3Alpha,7Alpha,12Alpha,24S,25-Pentol [extracellular space]. Transport of 5Beta-Cholestane-3Alpha, 7Alpha, 12Alpha, 24S, 25-Pentol, Atiport with Bicarbonate, no gene assigned. PMID 9334206. These data indicate that oatp-mediated taurocholate transport is Na+-independent, saturable, and accompanied by HCO3- exchange. We conclude that organic anion/base exchange is an important, potentially regulatable component of oatp function.
- Bicarbonate [cytosol] + S-Glutathionyl-Ethacrynic-Acid [cytosol] + Lithocholate [extracellular space] → Bicarbonate [extracellular space] + S-Glutathionyl-Ethacrynic-Acid [extracellular space] + Lithocholate [cytosol]. Resistance-Nodulation-Cell Division (Rnd) Tcdb:2.A.60.1.14, encoded by SLCO1A2. PMID 11076394, 11076396, 14579113.
- Bicarbonate [cytosol] + 12-Dehydrocholic acid; 12-Oxodeoxycholic acid; 12oxo-3alpha,7alpha-Dihydroxy-5beta-cholan-24-oic acid [extracellular space] ⇌ Bicarbonate [extracellular space] + 12-Dehydrocholic acid; 12-Oxodeoxycholic acid; 12oxo-3alpha,7alpha-Dihydroxy-5beta-cholan-24-oic acid [cytosol]. 12-Dehydrocholic acid transport via bicarbonate countertransport, encoded by SLCO1B3 or SLCO1B1 or SLC51B or SLC51A. PMID 25210150, 26579438. Members of the organic anion transporting polypeptide (OATP) family (OATP1B1 and OATP1B3 in humans) in one of the main transporters on the sinusoidal membrane of the hepatocytes.  The heteromeric organic solute transporter alpha-beta (OST?-OST?; SLC51A, SLC51B) is the major transporter on the basolateral membrane of the ileocytes and colonocytes. AH
- H2O [cytosol] + ATP [cytosol] + 12-Dehydrocholic acid; 12-Oxodeoxycholic acid; 12oxo-3alpha,7alpha-Dihydroxy-5beta-cholan-24-oic acid [cytosol] → H+ [cytosol] + ADP [cytosol] + Orthophosphate [cytosol] + 12-Dehydrocholic acid; 12-Oxodeoxycholic acid; 12oxo-3alpha,7alpha-Dihydroxy-5beta-cholan-24-oic acid [extracellular space]. 12-Dehydrocholic acid ABC bile acid transporter, encoded by ABCC3 or ABCB11 or ABCC3 or ABCC3 or ABCC2 or ABCC4. PMID 25210150, 26579438, 23506869. The bile salt export pump (BSEP; ABCB11) is the major transporter on the canalicular membrane of the hepatocytes.  MRP3 and MRP4 also contribute. Bile acids in the ileocyte are exported across the apical membrane by MRP2 and across the basolateral membrane by MRP3. Colonocytes also have the MRP3 transporter. Note that affinity of MRP3 for unglucuronidated BAs is low. AH
- 2 Sodium [extracellular space] + 12-Dehydrocholic acid; 12-Oxodeoxycholic acid; 12oxo-3alpha,7alpha-Dihydroxy-5beta-cholan-24-oic acid [extracellular space] → 2 Sodium [cytosol] + 12-Dehydrocholic acid; 12-Oxodeoxycholic acid; 12oxo-3alpha,7alpha-Dihydroxy-5beta-cholan-24-oic acid [cytosol]. 12-Dehydrocholic acid transport via sodium cotransport, encoded by SLC10A1 or SLC10A2. PMID 25210150, 26579438. The Na+-taurocholic acid co-transporting polypeptide (NTCP; SLC10A1) is one of the main transporters on the sinusoidal membrane of the hepatocytes. The apical sodium dependent bile acid transporter (ASBT; SLC10A2) is the major transporter on the brush border membrane of  the ileal enterocyte. AH
- Bicarbonate [cytosol] + 3-Dehydrochenodeoxychollyc acid; 7oxo-3alpha-hydroxy-5beta-cholan-24-oic acid [extracellular space] ⇌ Bicarbonate [extracellular space] + 3-Dehydrochenodeoxychollyc acid; 7oxo-3alpha-hydroxy-5beta-cholan-24-oic acid [cytosol]. 3-Dehydrochenodeoxycholic acid transport via bicarbonate countertransport, encoded by (SLCO1B3) or (SLCO1B1) or (SLC51B) or (SLC51A). PMID 25210150, 26579438. Members of the organic anion transporting polypeptide (OATP) family (OATP1B1 and OATP1B3 in humans) in one of the main transporters on the sinusoidal membrane of the hepatocytes.  The heteromeric organic solute transporter alpha-beta (OST?-OST?; SLC51A, SLC51B) is the major transporter on the basolateral membrane of the ileocytes and colonocytes. AH
- H2O [cytosol] + ATP [cytosol] + 3-Dehydrochenodeoxychollyc acid; 7oxo-3alpha-hydroxy-5beta-cholan-24-oic acid [cytosol] → H+ [cytosol] + ADP [cytosol] + Orthophosphate [cytosol] + 3-Dehydrochenodeoxychollyc acid; 7oxo-3alpha-hydroxy-5beta-cholan-24-oic acid [extracellular space]. 3-Dehydrochenodeoxycholic acid ABC bile acid transporter, encoded by ABCC3 or ABCB11 or ABCC3 or ABCC3 or ABCC2 or ABCC4. PMID 25210150, 26579438, 23506869. The bile salt export pump (BSEP; ABCB11) is the major transporter on the canalicular membrane of the hepatocytes.  MRP3 and MRP4 also contribute. Bile acids in the ileocyte are exported across the apical membrane by MRP2 and across the basolateral membrane by MRP3. Colonocytes also have the MRP3 transporter. Note that affinity of MRP3 for unglucuronidated BAs is low. AH
- 2 Sodium [extracellular space] + 3-Dehydrochenodeoxychollyc acid; 7oxo-3alpha-hydroxy-5beta-cholan-24-oic acid [extracellular space] → 2 Sodium [cytosol] + 3-Dehydrochenodeoxychollyc acid; 7oxo-3alpha-hydroxy-5beta-cholan-24-oic acid [cytosol]. 3-Dehydrochenodeoxycholic acid transport via sodium cotransport, encoded by (SLC10A1) or (SLC10A2). PMID 25210150, 26579438. The Na+-taurocholic acid co-transporting polypeptide (NTCP; SLC10A1) is one of the main transporters on the sinusoidal membrane of the hepatocytes. The apical sodium dependent bile acid transporter (ASBT; SLC10A2) is the major transporter on the brush border membrane of  the ileal enterocyte. AH
- Bicarbonate [cytosol] + 3-Dehydrocholic acid; 3oxo-7alpha,12alpha-Dihydroxy-5beta-cholan-24-oic acid [extracellular space] ⇌ Bicarbonate [extracellular space] + 3-Dehydrocholic acid; 3oxo-7alpha,12alpha-Dihydroxy-5beta-cholan-24-oic acid [cytosol]. 3-Dehydrocholic acid  transport via bicarbonate countertransport, encoded by (SLCO1B3) or (SLCO1B1) or (SLC51B) or (SLC51A). PMID 25210150, 26579438. Members of the organic anion transporting polypeptide (OATP) family (OATP1B1 and OATP1B3 in humans) in one of the main transporters on the sinusoidal membrane of the hepatocytes.  The heteromeric organic solute transporter alpha-beta (OST?-OST?; SLC51A, SLC51B) is the major transporter on the basolateral membrane of the ileocytes and colonocytes. AH
- H2O [cytosol] + ATP [cytosol] + 3-Dehydrocholic acid; 3oxo-7alpha,12alpha-Dihydroxy-5beta-cholan-24-oic acid [cytosol] → H+ [cytosol] + ADP [cytosol] + Orthophosphate [cytosol] + 3-Dehydrocholic acid; 3oxo-7alpha,12alpha-Dihydroxy-5beta-cholan-24-oic acid [extracellular space]. 3-Dehydrocholic acid  ABC bile acid transporter, encoded by ABCC3 or ABCB11 or ABCC3 or ABCC3 or ABCC2 or ABCC4. PMID 25210150, 26579438, 23506869. The bile salt export pump (BSEP; ABCB11) is the major transporter on the canalicular membrane of the hepatocytes.  MRP3 and MRP4 also contribute. Bile acids in the ileocyte are exported across the apical membrane by MRP2 and across the basolateral membrane by MRP3. Colonocytes also have the MRP3 transporter. Note that affinity of MRP3 for unglucuronidated BAs is low. AH
- 2 Sodium [extracellular space] + 3-Dehydrocholic acid; 3oxo-7alpha,12alpha-Dihydroxy-5beta-cholan-24-oic acid [extracellular space] → 2 Sodium [cytosol] + 3-Dehydrocholic acid; 3oxo-7alpha,12alpha-Dihydroxy-5beta-cholan-24-oic acid [cytosol]. 3-Dehydrocholic acid  transport via sodium cotransport, encoded by (SLC10A1) or (SLC10A2). PMID 25210150, 26579438. The Na+-taurocholic acid co-transporting polypeptide (NTCP; SLC10A1) is one of the main transporters on the sinusoidal membrane of the hepatocytes. The apical sodium dependent bile acid transporter (ASBT; SLC10A2) is the major transporter on the brush border membrane of  the ileal enterocyte. AH
- Bicarbonate [cytosol] + 3-dehydro-Deoxycholate [extracellular space] ⇌ Bicarbonate [extracellular space] + 3-dehydro-Deoxycholate [cytosol]. 3-dehydro-deoxycholic acid transport via bicarbonate countertransport, encoded by (SLCO1B3) or (SLCO1B1) or (SLC51B) or (SLC51A). PMID 25210150, 26579438. Members of the organic anion transporting polypeptide (OATP) family (OATP1B1 and OATP1B3 in humans) in one of the main transporters on the sinusoidal membrane of the hepatocytes.  The heteromeric organic solute transporter alpha-beta (OST?-OST?; SLC51A, SLC51B) is the major transporter on the basolateral membrane of the ileocytes and colonocytes. AH
- H2O [cytosol] + ATP [cytosol] + 3-dehydro-Deoxycholate [cytosol] → H+ [cytosol] + ADP [cytosol] + Orthophosphate [cytosol] + 3-dehydro-Deoxycholate [extracellular space]. 3-dehydro-deoxycholic acid ABC bile acid transporter, encoded by ABCC3 or ABCB11 or ABCC3 or ABCC3 or ABCC2. PMID 25210150, 26579438. The bile salt export pump (BSEP; ABCB11) is the major transporter on the canalicular membrane of the hepatocytes.  Bile acids in the ileocyte are exported across the apical membrane by MRP2 and across the basolateral membrane by MRP3. Colonocytes also have the MRP3 transporter. Note that affinity of MRP3 for unglucuronidated BAs is low. AH
- 2 Sodium [extracellular space] + 3-dehydro-Deoxycholate [extracellular space] → 2 Sodium [cytosol] + 3-dehydro-Deoxycholate [cytosol]. 3-dehydro-deoxycholic acid transport via sodium cotransport, encoded by (SLC10A1) or (SLC10A2). PMID 25210150, 26579438. The Na+-taurocholic acid co-transporting polypeptide (NTCP; SLC10A1) is one of the main transporters on the sinusoidal membrane of the hepatocytes. The apical sodium dependent bile acid transporter (ASBT; SLC10A2) is the major transporter on the brush border membrane of  the ileal enterocyte. AH
- Bicarbonate [cytosol] + 3-dehydro-Lithocholate [extracellular space] ⇌ Bicarbonate [extracellular space] + 3-dehydro-Lithocholate [cytosol]. 3-dehydro-lithocholic acid transport via bicarbonate countertransport, encoded by (SLCO1B3) or (SLCO1B1) or (SLC51B) or (SLC51A). PMID 25210150, 26579438. Members of the organic anion transporting polypeptide (OATP) family (OATP1B1 and OATP1B3 in humans) in one of the main transporters on the sinusoidal membrane of the hepatocytes.  The heteromeric organic solute transporter alpha-beta (OST?-OST?; SLC51A, SLC51B) is the major transporter on the basolateral membrane of the ileocytes and colonocytes. AH
- H2O [cytosol] + ATP [cytosol] + 3-dehydro-Lithocholate [cytosol] → H+ [cytosol] + ADP [cytosol] + Orthophosphate [cytosol] + 3-dehydro-Lithocholate [extracellular space]. 3-dehydro-lithocholic acid ABC bile acid transporter, encoded by ABCC3 or ABCB11 or ABCC3 or ABCC3 or ABCC2. PMID 25210150, 26579438. The bile salt export pump (BSEP; ABCB11) is the major transporter on the canalicular membrane of the hepatocytes.  Bile acids in the ileocyte are exported across the apical membrane by MRP2 and across the basolateral membrane by MRP3. Colonocytes also have the MRP3 transporter. Note that affinity of MRP3 for unglucuronidated BAs is low. AH
- 2 Sodium [extracellular space] + 3-dehydro-Lithocholate [extracellular space] → 2 Sodium [cytosol] + 3-dehydro-Lithocholate [cytosol]. 3-dehydro-lithocholic acid transport via sodium cotransport, encoded by (SLC10A1) or (SLC10A2). PMID 25210150, 26579438. The Na+-taurocholic acid co-transporting polypeptide (NTCP; SLC10A1) is one of the main transporters on the sinusoidal membrane of the hepatocytes. The apical sodium dependent bile acid transporter (ASBT; SLC10A2) is the major transporter on the brush border membrane of  the ileal enterocyte. AH
- Bicarbonate [cytosol] + 7-Dehydrochenodeoxycholic acid; 7oxo-3alpha-hydroxy-5beta-cholan-24-oic acid [extracellular space] ⇌ Bicarbonate [extracellular space] + 7-Dehydrochenodeoxycholic acid; 7oxo-3alpha-hydroxy-5beta-cholan-24-oic acid [cytosol]. 7-Dehydrochenodeoxycholic acid transport via bicarbonate countertransport, encoded by (SLCO1B3) or (SLCO1B1) or (SLC51B) or (SLC51A). PMID 25210150, 26579438. Members of the organic anion transporting polypeptide (OATP) family (OATP1B1 and OATP1B3 in humans) in one of the main transporters on the sinusoidal membrane of the hepatocytes.  The heteromeric organic solute transporter alpha-beta (OST?-OST?; SLC51A, SLC51B) is the major transporter on the basolateral membrane of the ileocytes and colonocytes. AH
- H2O [cytosol] + ATP [cytosol] + 7-Dehydrochenodeoxycholic acid; 7oxo-3alpha-hydroxy-5beta-cholan-24-oic acid [cytosol] → H+ [cytosol] + ADP [cytosol] + Orthophosphate [cytosol] + 7-Dehydrochenodeoxycholic acid; 7oxo-3alpha-hydroxy-5beta-cholan-24-oic acid [extracellular space]. 7-Dehydrochenodeoxycholic acid ABC bile acid transporter, encoded by ABCC3 or ABCB11 or ABCC3 or ABCC3 or ABCC2 or ABCC4. PMID 25210150, 26579438, 23506869. The bile salt export pump (BSEP; ABCB11) is the major transporter on the canalicular membrane of the hepatocytes.  MRP3 and MRP4 also contribute. Bile acids in the ileocyte are exported across the apical membrane by MRP2 and across the basolateral membrane by MRP3. Colonocytes also have the MRP3 transporter. Note that affinity of MRP3 for unglucuronidated BAs is low. AH
- 2 Sodium [extracellular space] + 7-Dehydrochenodeoxycholic acid; 7oxo-3alpha-hydroxy-5beta-cholan-24-oic acid [extracellular space] → 2 Sodium [cytosol] + 7-Dehydrochenodeoxycholic acid; 7oxo-3alpha-hydroxy-5beta-cholan-24-oic acid [cytosol]. 7-Dehydrochenodeoxycholic acid transport via sodium cotransport, encoded by (SLC10A1) or (SLC10A2). PMID 25210150, 26579438. The Na+-taurocholic acid co-transporting polypeptide (NTCP; SLC10A1) is one of the main transporters on the sinusoidal membrane of the hepatocytes. The apical sodium dependent bile acid transporter (ASBT; SLC10A2) is the major transporter on the brush border membrane of  the ileal enterocyte. AH
- Bicarbonate [cytosol] + 7-Dehydrocholic acid; 7-Oxodeoxycholic acid; 7oxo-3alpha,12alpha-Dihydroxy-5beta-cholan-24-oic acid [extracellular space] ⇌ Bicarbonate [extracellular space] + 7-Dehydrocholic acid; 7-Oxodeoxycholic acid; 7oxo-3alpha,12alpha-Dihydroxy-5beta-cholan-24-oic acid [cytosol]. 7-Dehydrocholic acid transport via bicarbonate countertransport, encoded by (SLCO1B3) or (SLCO1B1) or (SLC51B) or (SLC51A). PMID 25210150, 26579438. Members of the organic anion transporting polypeptide (OATP) family (OATP1B1 and OATP1B3 in humans) in one of the main transporters on the sinusoidal membrane of the hepatocytes.  The heteromeric organic solute transporter alpha-beta (OST?-OST?; SLC51A, SLC51B) is the major transporter on the basolateral membrane of the ileocytes and colonocytes. AH
- H2O [cytosol] + ATP [cytosol] + 7-Dehydrocholic acid; 7-Oxodeoxycholic acid; 7oxo-3alpha,12alpha-Dihydroxy-5beta-cholan-24-oic acid [cytosol] → H+ [cytosol] + ADP [cytosol] + Orthophosphate [cytosol] + 7-Dehydrocholic acid; 7-Oxodeoxycholic acid; 7oxo-3alpha,12alpha-Dihydroxy-5beta-cholan-24-oic acid [extracellular space]. 7-Dehydrocholic acid ABC bile acid transporter, encoded by ABCC3 or ABCB11 or ABCC3 or ABCC3 or ABCC2 or ABCC4. PMID 25210150, 26579438, 23506869. The bile salt export pump (BSEP; ABCB11) is the major transporter on the canalicular membrane of the hepatocytes.  MRP3 and MRP4 also contribute. Bile acids in the ileocyte are exported across the apical membrane by MRP2 and across the basolateral membrane by MRP3. Colonocytes also have the MRP3 transporter. Note that affinity of MRP3 for unglucuronidated BAs is low. AH
- 2 Sodium [extracellular space] + 7-Dehydrocholic acid; 7-Oxodeoxycholic acid; 7oxo-3alpha,12alpha-Dihydroxy-5beta-cholan-24-oic acid [extracellular space] → 2 Sodium [cytosol] + 7-Dehydrocholic acid; 7-Oxodeoxycholic acid; 7oxo-3alpha,12alpha-Dihydroxy-5beta-cholan-24-oic acid [cytosol]. 7-Dehydrocholic acid transport via sodium cotransport, encoded by (SLC10A1) or (SLC10A2). PMID 25210150, 26579438. The Na+-taurocholic acid co-transporting polypeptide (NTCP; SLC10A1) is one of the main transporters on the sinusoidal membrane of the hepatocytes. The apical sodium dependent bile acid transporter (ASBT; SLC10A2) is the major transporter on the brush border membrane of  the ileal enterocyte. AH
- Bicarbonate [cytosol] + Cholic acid 3-sulfate [extracellular space] ⇌ Bicarbonate [extracellular space] + Cholic acid 3-sulfate [cytosol]. Cholic acid 3-sulfate transport via bicarbonate countertransport, encoded by SLCO1B3 or SLCO1B1. PMID 19131563. Sulfated bile acids are taken up by OATP family transporters into hepatocytes.
- H2O [cytosol] + ATP [cytosol] + Cholic acid 3-sulfate [cytosol] → H+ [cytosol] + ADP [cytosol] + Orthophosphate [cytosol] + Cholic acid 3-sulfate [extracellular space]. Cholic acid 3-sulfate ABC bile acid transporter, encoded by ABCC3 or ABCC3 or ABCC3 or ABCC4 or ABCC2 or ABCG2. PMID 19131563, 25210150. Sulfated bile acids are excreted from the liver into systematic blood circulation via MRP3 or MRP4.In the enterocyte, they are released into the lumen by MRP2 or ABCG2
- Bicarbonate [cytosol] + Coprostanol [extracellular space] ⇌ Bicarbonate [extracellular space] + Coprostanol [cytosol]. Coprostanol transport via bicarbonate countertransport, encoded by (SLCO1B3) or (SLCO1B1) or (SLC51B) or (SLC51A). PMID 25210150, 26579438. Members of the organic anion transporting polypeptide (OATP) family (OATP1B1 and OATP1B3 in humans) in one of the main transporters on the sinusoidal membrane of the hepatocytes.  The heteromeric organic solute transporter alpha-beta (OST?-OST?; SLC51A, SLC51B) is the major transporter on the basolateral membrane of the ileocytes and colonocytes. AH
- H2O [cytosol] + ATP [cytosol] + Coprostanol [cytosol] → H+ [cytosol] + ADP [cytosol] + Orthophosphate [cytosol] + Coprostanol [extracellular space]. Coprostanol ABC bile acid transporter, encoded by ABCC3 or ABCB11 or ABCC3 or ABCC3 or ABCC2 or ABCC4. PMID 25210150, 26579438, 23506869. The bile salt export pump (BSEP; ABCB11) is the major transporter on the canalicular membrane of the hepatocytes.  MRP3 and MRP4 also contribute. Bile acids in the ileocyte are exported across the apical membrane by MRP2 and across the basolateral membrane by MRP3. Colonocytes also have the MRP3 transporter. Note that affinity of MRP3 for unglucuronidated BAs is low. AH
- 2 Sodium [extracellular space] + Coprostanol [extracellular space] → 2 Sodium [cytosol] + Coprostanol [cytosol]. Coprostanol transport via sodium cotransport, encoded by (SLC10A1) or (SLC10A2). PMID 25210150, 26579438. The Na+-taurocholic acid co-transporting polypeptide (NTCP; SLC10A1) is one of the main transporters on the sinusoidal membrane of the hepatocytes. The apical sodium dependent bile acid transporter (ASBT; SLC10A2) is the major transporter on the brush border membrane of  the ileal enterocyte. AH
- Bicarbonate [cytosol] + Deoxycholic acid 3-sulfate [extracellular space] ⇌ Bicarbonate [extracellular space] + Deoxycholic acid 3-sulfate [cytosol]. Deoxycholic acid 3-sulfate transport via bicarbonate countertransport, encoded by SLCO1B3 or SLCO1B1. PMID 19131563. Sulfated bile acids are taken up by OATP family transporters into hepatocytes.
- H2O [cytosol] + ATP [cytosol] + Deoxycholic acid 3-sulfate [cytosol] → H+ [cytosol] + ADP [cytosol] + Orthophosphate [cytosol] + Deoxycholic acid 3-sulfate [extracellular space]. Deoxycholic acid 3-sulfate ABC bile acid transporter, encoded by ABCC3 or ABCC3 or ABCC3 or ABCC4 or ABCC2 or ABCG2. PMID 19131563, 25210150. Sulfated bile acids are excreted from the liver into systematic blood circulation via MRP3 or MRP4.In the enterocyte, they are released into the lumen by MRP2 or ABCG2
- Bicarbonate [cytosol] + Glycocholic acid 3-sulfate [extracellular space] ⇌ Bicarbonate [extracellular space] + Glycocholic acid 3-sulfate [cytosol]. Glycocholic acid 3-sulfate transport via bicarbonate countertransport, encoded by SLCO1B3 or SLCO1B1. PMID 19131563. Sulfated bile acids are taken up by OATP family transporters into hepatocytes.
- H2O [cytosol] + ATP [cytosol] + Glycocholic acid 3-sulfate [cytosol] → H+ [cytosol] + ADP [cytosol] + Orthophosphate [cytosol] + Glycocholic acid 3-sulfate [extracellular space]. Glycocholic acid 3-sulfate ABC bile acid transporter, encoded by ABCC3 or ABCC3 or ABCC3 or ABCC4 or ABCC2 or ABCG2. PMID 19131563, 25210150. Sulfated bile acids are excreted from the liver into systematic blood circulation via MRP3 or MRP4.In the enterocyte, they are released into the lumen by MRP2 or ABCG2
- Bicarbonate [cytosol] + Glycochenodeoxycholic acid 3-sulfate [extracellular space] ⇌ Bicarbonate [extracellular space] + Glycochenodeoxycholic acid 3-sulfate [cytosol]. Glycochenodeoxycholic acid 3-sulfate via bicarbonate countertransport, encoded by SLCO1B3 or SLCO1B1. PMID 19131563. Sulfated bile acids are taken up by OATP family transporters into hepatocytes.
- H2O [cytosol] + ATP [cytosol] + Glycochenodeoxycholic acid 3-sulfate [cytosol] → H+ [cytosol] + ADP [cytosol] + Orthophosphate [cytosol] + Glycochenodeoxycholic acid 3-sulfate [extracellular space]. Glycochenodeoxycholic acid 3-sulfate ABC bile acid transporter, encoded by ABCC3 or ABCC3 or ABCC3 or ABCC4 or ABCC2 or ABCG2. PMID 19131563, 25210150. Sulfated bile acids are excreted from the liver into systematic blood circulation via MRP3 or MRP4.In the enterocyte, they are released into the lumen by MRP2 or ABCG2
- Bicarbonate [cytosol] + Glycodeoxycholic acid 3-sulfate [extracellular space] ⇌ Bicarbonate [extracellular space] + Glycodeoxycholic acid 3-sulfate [cytosol]. Glycodeoxycholic acid 3-sulfate via bicarbonate countertransport, encoded by SLCO1B3 or SLCO1B1. PMID 19131563. Sulfated bile acids are taken up by OATP family transporters into hepatocytes.
- H2O [cytosol] + ATP [cytosol] + Glycodeoxycholic acid 3-sulfate [cytosol] → H+ [cytosol] + ADP [cytosol] + Orthophosphate [cytosol] + Glycodeoxycholic acid 3-sulfate [extracellular space]. Glycodeoxycholic acid 3-sulfate ABC bile acid transporter, encoded by ABCC3 or ABCC3 or ABCC3 or ABCC4 or ABCC2 or ABCG2. PMID 19131563, 25210150. Sulfated bile acids are excreted from the liver into systematic blood circulation via MRP3 or MRP4.In the enterocyte, they are released into the lumen by MRP2 or ABCG2
- Bicarbonate [cytosol] + Glycoursodeoxycholic acid 3-sulfate [extracellular space] ⇌ Bicarbonate [extracellular space] + Glycoursodeoxycholic acid 3-sulfate [cytosol]. Glycoursodeoxycholic acid 3-sulfate via bicarbonate countertransport, encoded by SLCO1B3 or SLCO1B1. PMID 19131563. Sulfated bile acids are taken up by OATP family transporters into hepatocytes.
- H2O [cytosol] + ATP [cytosol] + Glycoursodeoxycholic acid 3-sulfate [cytosol] → H+ [cytosol] + ADP [cytosol] + Orthophosphate [cytosol] + Glycoursodeoxycholic acid 3-sulfate [extracellular space]. Glycoursodeoxycholic acid 3-sulfate ABC bile acid transporter, encoded by ABCC3 or ABCC3 or ABCC3 or ABCC4 or ABCC2 or ABCG2. PMID 19131563, 25210150. Sulfated bile acids are excreted from the liver into systematic blood circulation via MRP3 or MRP4.In the enterocyte, they are released into the lumen by MRP2 or ABCG2
- Bicarbonate [cytosol] + Hyocholic acid; gamma-Muricholate [extracellular space] ⇌ Bicarbonate [extracellular space] + Hyocholic acid; gamma-Muricholate [cytosol]. hyocholic acid transport via bicarbonate countertransport, encoded by (SLCO1B3) or (SLCO1B1) or (SLC51B) or (SLC51A). PMID 25210150, 26579438. Members of the organic anion transporting polypeptide (OATP) family (OATP1B1 and OATP1B3 in humans) in one of the main transporters on the sinusoidal membrane of the hepatocytes.  The heteromeric organic solute transporter alpha-beta (OST?-OST?; SLC51A, SLC51B) is the major transporter on the basolateral membrane of the ileocytes and colonocytes. AH
- Bicarbonate [cytosol] + Isochenodeoxycholic acid; 3beta,7alpha-Dihydroxy-5beta-cholanic acid [extracellular space] ⇌ Bicarbonate [extracellular space] + Isochenodeoxycholic acid; 3beta,7alpha-Dihydroxy-5beta-cholanic acid [cytosol]. Isochenodeoxycholic acid transport via bicarbonate countertransport, encoded by (SLCO1B3) or (SLCO1B1) or (SLC51B) or (SLC51A). PMID 25210150, 26579438. Members of the organic anion transporting polypeptide (OATP) family (OATP1B1 and OATP1B3 in humans) in one of the main transporters on the sinusoidal membrane of the hepatocytes.  The heteromeric organic solute transporter alpha-beta (OST?-OST?; SLC51A, SLC51B) is the major transporter on the basolateral membrane of the ileocytes and colonocytes. AH
- Bicarbonate [cytosol] + Isochenodeoxycholic acid; 3beta,7alpha,12alpha-Trihydroxy-5beta-cholanic acid [extracellular space] ⇌ Bicarbonate [extracellular space] + Isochenodeoxycholic acid; 3beta,7alpha,12alpha-Trihydroxy-5beta-cholanic acid [cytosol]. Isocholic acid transport via bicarbonate countertransport, encoded by (SLCO1B3) or (SLCO1B1) or (SLC51B) or (SLC51A). PMID 25210150, 26579438. Members of the organic anion transporting polypeptide (OATP) family (OATP1B1 and OATP1B3 in humans) in one of the main transporters on the sinusoidal membrane of the hepatocytes.  The heteromeric organic solute transporter alpha-beta (OST?-OST?; SLC51A, SLC51B) is the major transporter on the basolateral membrane of the ileocytes and colonocytes. AH
- Bicarbonate [cytosol] + Lithocholic acid 3-sulfate [extracellular space] ⇌ Bicarbonate [extracellular space] + Lithocholic acid 3-sulfate [cytosol]. Lithocholic acid 3-sulfate transport via bicarbonate countertransport, encoded by SLCO1B3 or SLCO1B1. PMID 19131563. Sulfated bile acids are taken up by OATP family transporters into hepatocytes.
- Bicarbonate [cytosol] + Taurocholic acid 3-sulfate [extracellular space] ⇌ Bicarbonate [extracellular space] + Taurocholic acid 3-sulfate [cytosol]. Taurocholic acid 3-sulfate transport via bicarbonate countertransport, encoded by SLCO1B3 or SLCO1B1. PMID 19131563. Sulfated bile acids are taken up by OATP family transporters into hepatocytes.
- Bicarbonate [cytosol] + Taurochenodeoxycholic acid 3-sulfate [extracellular space] ⇌ Bicarbonate [extracellular space] + Taurochenodeoxycholic acid 3-sulfate [cytosol]. Taurochenodeoxycholic acid 3-sulfate transport via bicarbonate countertransport, encoded by SLCO1B3 or SLCO1B1. PMID 19131563. Sulfated bile acids are taken up by OATP family transporters into hepatocytes.
- Bicarbonate [cytosol] + Taurodeoxycholic acid 3-sulfate [extracellular space] ⇌ Bicarbonate [extracellular space] + Taurodeoxycholic acid 3-sulfate [cytosol]. Taurodeoxycholic acid 3-sulfate transport via bicarbonate countertransport, encoded by SLCO1B3 or SLCO1B1. PMID 19131563. Sulfated bile acids are taken up by OATP family transporters into hepatocytes.
- Bicarbonate [cytosol] + Taurohyocholic acid; N-(3alpha,6alpha,7alpha-Trihydroxy-5beta-cholan-24-oyl)taurine [extracellular space] ⇌ Bicarbonate [extracellular space] + Taurohyocholic acid; N-(3alpha,6alpha,7alpha-Trihydroxy-5beta-cholan-24-oyl)taurine [cytosol]. taurohyocholic acid transport via bicarbonate countertransport, encoded by (SLCO1B3) or (SLCO1B1) or (SLC51B) or (SLC51A). PMID 25210150, 26579438. Members of the organic anion transporting polypeptide (OATP) family (OATP1B1 and OATP1B3 in humans) in one of the main transporters on the sinusoidal membrane of the hepatocytes.  The heteromeric organic solute transporter alpha-beta (OST?-OST?; SLC51A, SLC51B) is the major transporter on the basolateral membrane of the ileocytes and colonocytes. AH
- Bicarbonate [cytosol] + Tauroursodeoxycholic acid 3-sulfate [extracellular space] ⇌ Bicarbonate [extracellular space] + Tauroursodeoxycholic acid 3-sulfate [cytosol]. Tauroursodeoxycholic acid 3-sulfate transport via bicarbonate countertransport, encoded by SLCO1B3 or SLCO1B1. PMID 19131563. Sulfated bile acids are taken up by OATP family transporters into hepatocytes.
- Bicarbonate [cytosol] + Ursocholic acid; 3alpha,7beta,12alpha-Trihydroxy-5beta-cholan-24-oic acid; 3alpha,7beta,12alpha-Trihydroxy-5beta-cholanic acid; 7beta-Hydroxyisocholic acid; 7-Epicholic acid [extracellular space] ⇌ Bicarbonate [extracellular space] + Ursocholic acid; 3alpha,7beta,12alpha-Trihydroxy-5beta-cholan-24-oic acid; 3alpha,7beta,12alpha-Trihydroxy-5beta-cholanic acid; 7beta-Hydroxyisocholic acid; 7-Epicholic acid [cytosol]. Ursocholic acid transport via bicarbonate countertransport, encoded by (SLCO1B3) or (SLCO1B1) or (SLC51B) or (SLC51A). PMID 25210150, 26579438. Members of the organic anion transporting polypeptide (OATP) family (OATP1B1 and OATP1B3 in humans) in one of the main transporters on the sinusoidal membrane of the hepatocytes.  The heteromeric organic solute transporter alpha-beta (OST?-OST?; SLC51A, SLC51B) is the major transporter on the basolateral membrane of the ileocytes and colonocytes. AH
- Bicarbonate [cytosol] + Ursodeoxycholic acid 3-sulfate [extracellular space] ⇌ Bicarbonate [extracellular space] + Ursodeoxycholic acid 3-sulfate [cytosol]. Ursodeoxycholic acid 3-sulfate transport via bicarbonate countertransport, encoded by SLCO1B3 or SLCO1B1. PMID 19131563. Sulfated bile acids are taken up by OATP family transporters into hepatocytes.
- H2O [cytosol] + ATP [cytosol] + Ursodeoxycholic acid 3-sulfate [cytosol] → H+ [cytosol] + ADP [cytosol] + Orthophosphate [cytosol] + Ursodeoxycholic acid 3-sulfate [extracellular space]. Ursodeoxycholic acid 3-sulfate ABC bile acid transporter, encoded by ABCC3 or ABCC3 or ABCC3 or ABCC4 or ABCC2 or ABCG2. PMID 19131563, 25210150. Sulfated bile acids are excreted from the liver into systematic blood circulation via MRP3 or MRP4.In the enterocyte, they are released into the lumen by MRP2 or ABCG2
- H2O [cytosol] + ATP [cytosol] + Ursocholic acid; 3alpha,7beta,12alpha-Trihydroxy-5beta-cholan-24-oic acid; 3alpha,7beta,12alpha-Trihydroxy-5beta-cholanic acid; 7beta-Hydroxyisocholic acid; 7-Epicholic acid [cytosol] → H+ [cytosol] + ADP [cytosol] + Orthophosphate [cytosol] + Ursocholic acid; 3alpha,7beta,12alpha-Trihydroxy-5beta-cholan-24-oic acid; 3alpha,7beta,12alpha-Trihydroxy-5beta-cholanic acid; 7beta-Hydroxyisocholic acid; 7-Epicholic acid [extracellular space]. Ursocholic acid ABC bile acid transporter, encoded by ABCC3 or ABCB11 or ABCC3 or ABCC3 or ABCC2 or ABCC4. PMID 25210150, 26579438, 23506869. The bile salt export pump (BSEP; ABCB11) is the major transporter on the canalicular membrane of the hepatocytes.  MRP3 and MRP4 also contribute. Bile acids in the ileocyte are exported across the apical membrane by MRP2 and across the basolateral membrane by MRP3. Colonocytes also have the MRP3 transporter. Note that affinity of MRP3 for unglucuronidated BAs is low. AH
- 2 Sodium [extracellular space] + Ursocholic acid; 3alpha,7beta,12alpha-Trihydroxy-5beta-cholan-24-oic acid; 3alpha,7beta,12alpha-Trihydroxy-5beta-cholanic acid; 7beta-Hydroxyisocholic acid; 7-Epicholic acid [extracellular space] → 2 Sodium [cytosol] + Ursocholic acid; 3alpha,7beta,12alpha-Trihydroxy-5beta-cholan-24-oic acid; 3alpha,7beta,12alpha-Trihydroxy-5beta-cholanic acid; 7beta-Hydroxyisocholic acid; 7-Epicholic acid [cytosol]. Ursocholic acid transport via sodium cotransport, encoded by (SLC10A1) or (SLC10A2). PMID 25210150, 26579438. The Na+-taurocholic acid co-transporting polypeptide (NTCP; SLC10A1) is one of the main transporters on the sinusoidal membrane of the hepatocytes. The apical sodium dependent bile acid transporter (ASBT; SLC10A2) is the major transporter on the brush border membrane of  the ileal enterocyte. AH
- H2O [cytosol] + ATP [cytosol] + Tauroursodeoxycholic acid 3-sulfate [cytosol] → H+ [cytosol] + ADP [cytosol] + Orthophosphate [cytosol] + Tauroursodeoxycholic acid 3-sulfate [extracellular space]. Tauroursodeoxycholic acid 3-sulfate ABC bile acid transporter, encoded by ABCC3 or ABCC3 or ABCC3 or ABCC4 or ABCC2 or ABCG2. PMID 19131563, 25210150. Sulfated bile acids are excreted from the liver into systematic blood circulation via MRP3 or MRP4.In the enterocyte, they are released into the lumen by MRP2 or ABCG2
- H2O [cytosol] + ATP [cytosol] + Taurohyocholic acid; N-(3alpha,6alpha,7alpha-Trihydroxy-5beta-cholan-24-oyl)taurine [cytosol] → H+ [cytosol] + ADP [cytosol] + Orthophosphate [cytosol] + Taurohyocholic acid; N-(3alpha,6alpha,7alpha-Trihydroxy-5beta-cholan-24-oyl)taurine [extracellular space]. taurohyocholic acid ABC bile acid transporter, encoded by ABCC3 or ABCB11 or ABCC3 or ABCC3 or ABCC2. PMID 25210150, 26579438. The bile salt export pump (BSEP; ABCB11) is the major transporter on the canalicular membrane of the hepatocytes.  Bile acids in the ileocyte are exported across the apical membrane by MRP2 and across the basolateral membrane by MRP3. Colonocytes also have the MRP3 transporter. Note that affinity of MRP3 for unglucuronidated BAs is low. AH
- 2 Sodium [extracellular space] + Taurohyocholic acid; N-(3alpha,6alpha,7alpha-Trihydroxy-5beta-cholan-24-oyl)taurine [extracellular space] → 2 Sodium [cytosol] + Taurohyocholic acid; N-(3alpha,6alpha,7alpha-Trihydroxy-5beta-cholan-24-oyl)taurine [cytosol]. taurohyocholic acid transport via sodium cotransport, encoded by (SLC10A1) or (SLC10A2). PMID 25210150, 26579438. The Na+-taurocholic acid co-transporting polypeptide (NTCP; SLC10A1) is one of the main transporters on the sinusoidal membrane of the hepatocytes. The apical sodium dependent bile acid transporter (ASBT; SLC10A2) is the major transporter on the brush border membrane of  the ileal enterocyte. AH
- H2O [cytosol] + ATP [cytosol] + Taurodeoxycholic acid 3-sulfate [cytosol] → H+ [cytosol] + ADP [cytosol] + Orthophosphate [cytosol] + Taurodeoxycholic acid 3-sulfate [extracellular space]. Taurodeoxycholic acid 3-sulfate ABC bile acid transporter, encoded by ABCC3 or ABCC3 or ABCC3 or ABCC4 or ABCC2 or ABCG2. PMID 19131563, 25210150. Sulfated bile acids are excreted from the liver into systematic blood circulation via MRP3 or MRP4.In the enterocyte, they are released into the lumen by MRP2 or ABCG2
- H2O [cytosol] + ATP [cytosol] + Taurochenodeoxycholic acid 3-sulfate [cytosol] → H+ [cytosol] + ADP [cytosol] + Orthophosphate [cytosol] + Taurochenodeoxycholic acid 3-sulfate [extracellular space]. Taurochenodeoxycholic acid 3-sulfate ABC bile acid transporter, encoded by ABCC3 or ABCC3 or ABCC3 or ABCC4 or ABCC2 or ABCG2. PMID 19131563, 25210150. Sulfated bile acids are excreted from the liver into systematic blood circulation via MRP3 or MRP4.In the enterocyte, they are released into the lumen by MRP2 or ABCG2
- H2O [cytosol] + ATP [cytosol] + Taurocholic acid 3-sulfate [cytosol] → H+ [cytosol] + ADP [cytosol] + Orthophosphate [cytosol] + Taurocholic acid 3-sulfate [extracellular space]. Taurocholic acid 3-sulfate ABC bile acid transporter, encoded by ABCC3 or ABCC3 or ABCC3 or ABCC4 or ABCC2 or ABCG2. PMID 19131563, 25210150. Sulfated bile acids are excreted from the liver into systematic blood circulation via MRP3 or MRP4.In the enterocyte, they are released into the lumen by MRP2 or ABCG2
- H2O [cytosol] + ATP [cytosol] + Lithocholic acid 3-sulfate [cytosol] → H+ [cytosol] + ADP [cytosol] + Orthophosphate [cytosol] + Lithocholic acid 3-sulfate [extracellular space]. Lithocholic acid 3-sulfate ABC bile acid transporter, encoded by ABCC3 or ABCC3 or ABCC3 or ABCC4 or ABCC2 or ABCG2. PMID 19131563, 25210150. Sulfated bile acids are excreted from the liver into systematic blood circulation via MRP3 or MRP4.In the enterocyte, they are released into the lumen by MRP2 or ABCG2
- H2O [cytosol] + ATP [cytosol] + Isochenodeoxycholic acid; 3beta,7alpha,12alpha-Trihydroxy-5beta-cholanic acid [cytosol] → H+ [cytosol] + ADP [cytosol] + Orthophosphate [cytosol] + Isochenodeoxycholic acid; 3beta,7alpha,12alpha-Trihydroxy-5beta-cholanic acid [extracellular space]. Isocholic acid ABC bile acid transporter, encoded by ABCC3 or ABCB11 or ABCC3 or ABCC3 or ABCC2 or ABCC4. PMID 25210150, 26579438, 23506869. The bile salt export pump (BSEP; ABCB11) is the major transporter on the canalicular membrane of the hepatocytes.  MRP3 and MRP4 also contribute. Bile acids in the ileocyte are exported across the apical membrane by MRP2 and across the basolateral membrane by MRP3. Colonocytes also have the MRP3 transporter. Note that affinity of MRP3 for unglucuronidated BAs is low. AH
- 2 Sodium [extracellular space] + Isochenodeoxycholic acid; 3beta,7alpha,12alpha-Trihydroxy-5beta-cholanic acid [extracellular space] → 2 Sodium [cytosol] + Isochenodeoxycholic acid; 3beta,7alpha,12alpha-Trihydroxy-5beta-cholanic acid [cytosol]. Isocholic acid transport via sodium cotransport, encoded by (SLC10A1) or (SLC10A2). PMID 25210150, 26579438. The Na+-taurocholic acid co-transporting polypeptide (NTCP; SLC10A1) is one of the main transporters on the sinusoidal membrane of the hepatocytes. The apical sodium dependent bile acid transporter (ASBT; SLC10A2) is the major transporter on the brush border membrane of  the ileal enterocyte. AH
- H2O [cytosol] + ATP [cytosol] + Isochenodeoxycholic acid; 3beta,7alpha-Dihydroxy-5beta-cholanic acid [cytosol] → H+ [cytosol] + ADP [cytosol] + Orthophosphate [cytosol] + Isochenodeoxycholic acid; 3beta,7alpha-Dihydroxy-5beta-cholanic acid [extracellular space]. Isochenodeoxycholic acid ABC bile acid transporter, encoded by ABCC3 or ABCB11 or ABCC3 or ABCC3 or ABCC2 or ABCC4. PMID 25210150, 26579438, 23506869. The bile salt export pump (BSEP; ABCB11) is the major transporter on the canalicular membrane of the hepatocytes.  MRP3 and MRP4 also contribute. Bile acids in the ileocyte are exported across the apical membrane by MRP2 and across the basolateral membrane by MRP3. Colonocytes also have the MRP3 transporter. Note that affinity of MRP3 for unglucuronidated BAs is low. AH